Pathway figure: Insulin Signaling: Inositol Phosphates Get Into the Akt
Paper: Insulin Signaling: Inositol Phosphates Get Into the Akt. Brendan D. Manning. Cell. ;143(6):861-863. PMC3693466, F1
Text mining of the figure suggests these Mus musculus genes: Irs1, Pdk1, Pten, Ip6k1, oh

Caption: (A) The figure shows the canonical insulin signaling pathway leading to activation of the serine/threonine kinase Akt. show that insulin also stimulates the inositol phosphate kinase IP6K1 to produce IP7 (5-diphosphoinositolpentakisphosphate) , which in turn inhibits Akt. The authors' results suggest a model for the inhibition of Akt by IP7. In this model, IP7 binding to the PH domain of Akt prevents the tranlsocation of Akt to the membrane, and also prevents the binding of PIP3 (phosphatidylinositol-3,4,5-trisphosphate) to the same domain, thus blocking insulin signaling to Akt. (B) Inositol-derivatives serve as signaling molecules when phosphorylated on distinct hydroxyl groups on the inositol ring. The figure shows the reactions catalyzed by phosphatidylinositol 3-kinase (PI3K) and IP6K1. PI3K phosphorylates the 3 position of PIP2 (phosphatidylinositol-4,5-bisphosphate) to make PIP3. IP6K1 phosphorylates the phosphate group at the 5 position of IP6 (inositol hexakisphosphate) to generate IP7.
